Hypoxia-induced BTN3A2 promotes glioma progression and chemoresistance via AKT/SP1/RAD51-mediated DNA damage
Hypoxia-induced BTN3A2 promotes glioma progression and chemoresistance via AKT/SP1/RAD51-mediated DNA damage. Zhixing Xu, et al. Cell Death Dis. 2026 Dec;17(1). PMC13181034, F7

Schematic mechanism overview of hypoxia-induced BTN3A2 expression and its independent role in glioma chemoresistance via the p-AKT/SP1/RAD51 pathway

Text mining of the figure suggests these Homo sapiens genes: BTN3A2, SP1, RAD51
